Pathway figure: Schematic view of the cancer development progressing through a multistep process from tumor initiation to metastasis
Paper: Interplay of oxidative stress and antioxidant mechanisms in cancer development and progression. Klaudia Jomova, et al. Arch Toxicol. 2025 Sep 4;100(1). PMC12858508, F8

Caption: Schematic view of the cancer development progressing through a multistep process from tumor initiation to metastasis. ROS marked in blue (ONOO−, O2•−), have an inhibitory effect on cancer progression. The increased levels of ROS and/or antioxidants result in a disturbed redox balance that promotes the activation of intracellular oncogenic signaling pathways and sustains the functionality of cellular components within cancer cells. Abbreviations: transcription factor hypoxia-inducible factor 1 alpha (HIF-1α), nuclear factor erythroid 2-related factor 2 (NRF2), nuclear factor kappa B (NF-κB), rat sarcoma (RAS)
